Organism: Lacticaseibacillus casei (strain BL23) (Lactobacillus casei)

Member: Galactokinase, gene galK (LCABL_07300), UniProt B3W7I5, EC 2.7.1.6
  alpha-D-galactose + ATP = alpha-D-galactose 1-phosphate + ADP + H(+) [RHEA:13553]
  Location: Cytoplasm
  Evidence for the pathway: by sequence model
Member: Galactose-1-phosphate uridylyltransferase, gene galT (LCABL_07320), UniProt B3W7I7, EC 2.7.7.12
  alpha-D-galactose 1-phosphate + UDP-alpha-D-glucose = alpha-D-glucose 1-phosphate + UDP-alpha-D-galactose [RHEA:13989]
  Location: Cytoplasm
  Evidence for the pathway: by sequence model

Pathway: galactose metabolism (carbohydrate metabolism) in Lacticaseibacillus casei (strain BL23) (Lactobacillus casei).
